Pathway figure: Proposed model of the miR159-GAMYB regulatory pathway in Arabidopsis
Paper: The MicroRNA159-Regulated GAMYB-like Genes Inhibit Growth and Promote Programmed Cell Death in Arabidopsis. Maria M. Alonso-Peral, et al. Plant Physiol. 2010 Oct;154(2):757-771. PMC2949021, F10

Caption: Proposed model of the miR159-GAMYB regulatory pathway in Arabidopsis. GAMYB-like proteins are present in the aleurone, indicating low activity of miR159. In this tissue, we hypothesize that they transduce the GA signal for the activation of GA-induced genes, which leads to nutrient secretion and the progression of PCD. Conversely, strong miR159 activity fully represses MYB33 and MYB65 in vegetative tissues, ensuring that aleurone-related genes remain inactive to allow the progression of growth. GA appears not associated with the miR159-GAMYB regulatory module in these tissues.
